# Glycerol-3-phosphate dehydrogenase [NAD+], cytoplasmic (gene GPD1, UniProt Q5EA88, BMDBP00931) (part 13 of 47)

Organism: Bos taurus

## Pathways
Cardiolipin Biosynthesis CL(20:4(5Z,8Z,11Z,14Z)/18:1(9Z)/22:6(4Z,7Z,10Z,13Z,16Z,19Z)/18:1(9Z)) (SMP0079872); Cardiolipin Biosynthesis CL(20:4(5Z,8Z,11Z,14Z)/18:1(9Z)/22:6(4Z,7Z,10Z,13Z,16Z,19Z)/20:4(5Z,8Z,11Z,14Z)) (SMP0079873); Cardiolipin Biosynthesis CL(20:4(5Z,8Z,11Z,14Z)/18:1(9Z)/22:6(4Z,7Z,10Z,13Z,16Z,19Z)/22:6(4Z,7Z,10Z,13Z,16Z,19Z)) (SMP0079874); Cardiolipin Biosynthesis CL(20:4(5Z,8Z,11Z,14Z)/18:2(9Z,12Z)/18:2(9Z,12Z)/18:2(9Z,12Z)) (SMP0079875); Cardiolipin Biosynthesis CL(20:4(5Z,8Z,11Z,14Z)/18:2(9Z,12Z)/20:4(5Z,8Z,11Z,14Z)/18:2(9Z,12Z)) (SMP0079876); Cardiolipin Biosynthesis CL(20:4(5Z,8Z,11Z,14Z)/18:2(9Z,12Z)/20:4(5Z,8Z,11Z,14Z)/20:4(5Z,8Z,11Z,14Z)) (SMP0079877); Cardiolipin Biosynthesis CL(20:4(5Z,8Z,11Z,14Z)/18:2(9Z,12Z)/20:4(5Z,8Z,11Z,14Z)/22:5(4Z,7Z,10Z,13Z,16Z)) (SMP0079878); Cardiolipin Biosynthesis CL(20:4(5Z,8Z,11Z,14Z)/18:2(9Z,12Z)/20:4(5Z,8Z,11Z,14Z)/22:5(7Z,10Z,13Z,16Z,19Z)) (SMP0079879); Cardiolipin Biosynthesis CL(20:4(5Z,8Z,11Z,14Z)/18:2(9Z,12Z)/20:4(5Z,8Z,11Z,14Z)/22:6(4Z,7Z,10Z,13Z,16Z,19Z)) (SMP0079880); Cardiolipin Biosynthesis CL(20:4(5Z,8Z,11Z,14Z)/18:2(9Z,12Z)/22:5(4Z,7Z,10Z,13Z,16Z)/18:2(9Z,12Z)) (SMP0079881); Cardiolipin Biosynthesis CL(20:4(5Z,8Z,11Z,14Z)/18:2(9Z,12Z)/22:5(4Z,7Z,10Z,13Z,16Z)/20:4(5Z,8Z,11Z,14Z)) (SMP0079882); Cardiolipin Biosynthesis CL(20:4(5Z,8Z,11Z,14Z)/18:2(9Z,12Z)/22:5(4Z,7Z,10Z,13Z,16Z)/22:5(4Z,7Z,10Z,13Z,16Z)) (SMP0079883); Cardiolipin Biosynthesis CL(20:4(5Z,8Z,11Z,14Z)/18:2(9Z,12Z)/22:5(4Z,7Z,10Z,13Z,16Z)/22:5(7Z,10Z,13Z,16Z,19Z)) (SMP0079884); Cardiolipin Biosynthesis CL(20:4(5Z,8Z,11Z,14Z)/18:2(9Z,12Z)/22:5(7Z,10Z,13Z,16Z,19Z)/18:2(9Z,12Z)) (SMP0079885); Cardiolipin Biosynthesis CL(20:4(5Z,8Z,11Z,14Z)/18:2(9Z,12Z)/22:5(7Z,10Z,13Z,16Z,19Z)/20:4(5Z,8Z,11Z,14Z)) (SMP0079886); Cardiolipin Biosynthesis CL(20:4(5Z,8Z,11Z,14Z)/18:2(9Z,12Z)/22:5(7Z,10Z,13Z,16Z,19Z)/22:5(4Z,7Z,10Z,13Z,16Z)) (SMP0079887); Cardiolipin Biosynthesis CL(20:4(5Z,8Z,11Z,14Z)/18:2(9Z,12Z)/22:5(7Z,10Z,13Z,16Z,19Z)/22:5(7Z,10Z,13Z,16Z,19Z)) (SMP0079888); Cardiolipin Biosynthesis CL(20:4(5Z,8Z,11Z,14Z)/18:2(9Z,12Z)/22:6(4Z,7Z,10Z,13Z,16Z,19Z)/18:2(9Z,12Z)) (SMP0079889); Cardiolipin Biosynthesis CL(20:4(5Z,8Z,11Z,14Z)/18:2(9Z,12Z)/22:6(4Z,7Z,10Z,13Z,16Z,19Z)/20:4(5Z,8Z,11Z,14Z)) (SMP0079890); Cardiolipin Biosynthesis CL(20:4(5Z,8Z,11Z,14Z)/18:2(9Z,12Z)/22:6(4Z,7Z,10Z,13Z,16Z,19Z)/22:6(4Z,7Z,10Z,13Z,16Z,19Z)) (SMP0079891); Cardiolipin Biosynthesis CL(20:4(5Z,8Z,11Z,14Z)/20:1(11Z)/18:2(9Z,12Z)/18:2(9Z,12Z)) (SMP0079892); Cardiolipin Biosynthesis CL(20:4(5Z,8Z,11Z,14Z)/20:2(11Z,14Z)/18:2(9Z,12Z)/18:2(9Z,12Z)) (SMP0079893); Cardiolipin Biosynthesis CL(20:4(5Z,8Z,11Z,14Z)/20:3(5Z,8Z,11Z)/18:2(9Z,12Z)/16:1(9Z)) (SMP0079894); Cardiolipin Biosynthesis CL(20:4(5Z,8Z,11Z,14Z)/20:3(5Z,8Z,11Z)/18:2(9Z,12Z)/18:2(9Z,12Z)) (SMP0079895); Cardiolipin Biosynthesis CL(20:4(5Z,8Z,11Z,14Z)/20:3(8Z,11Z,14Z)/18:2(9Z,12Z)/16:1(9Z)) (SMP0079896); Cardiolipin Biosynthesis CL(20:4(5Z,8Z,11Z,14Z)/20:3(8Z,11Z,14Z)/18:2(9Z,12Z)/18:2(9Z,12Z)) (SMP0079897); Cardiolipin Biosynthesis CL(20:4(5Z,8Z,11Z,14Z)/20:4(5Z,8Z,11Z,14Z)/18:1(11Z)/18:1(11Z)) (SMP0079898); Cardiolipin Biosynthesis CL(20:4(5Z,8Z,11Z,14Z)/20:4(5Z,8Z,11Z,14Z)/18:1(9Z)/18:1(9Z)) (SMP0079899); Cardiolipin Biosynthesis CL(20:4(5Z,8Z,11Z,14Z)/20:4(5Z,8Z,11Z,14Z)/18:2(9Z,12Z)/16:0) (SMP0079900); Cardiolipin Biosynthesis CL(20:4(5Z,8Z,11Z,14Z)/20:4(5Z,8Z,11Z,14Z)/20:4(5Z,8Z,11Z,14Z)/20:4(5Z,8Z,11Z,14Z)) (SMP0079901); Cardiolipin Biosynthesis CL(20:4(5Z,8Z,11Z,14Z)/20:4(5Z,8Z,11Z,14Z)/20:4(5Z,8Z,11Z,14Z)/22:5(4Z,7Z,10Z,13Z,16Z)) (SMP0079902); Cardiolipin Biosynthesis CL(20:4(5Z,8Z,11Z,14Z)/20:4(5Z,8Z,11Z,14Z)/20:4(5Z,8Z,11Z,14Z)/22:5(7Z,10Z,13Z,16Z,19Z)) (SMP0079903); Cardiolipin Biosynthesis CL(20:4(5Z,8Z,11Z,14Z)/20:4(5Z,8Z,11Z,14Z)/20:4(5Z,8Z,11Z,14Z)/22:6(4Z,7Z,10Z,13Z,16Z,19Z)) (SMP0079904); Cardiolipin Biosynthesis CL(20:4(5Z,8Z,11Z,14Z)/20:4(5Z,8Z,11Z,14Z)/22:5(4Z,7Z,10Z,13Z,16Z)/16:0) (SMP0079905); Cardiolipin Biosynthesis CL(20:4(5Z,8Z,11Z,14Z)/20:4(5Z,8Z,11Z,14Z)/22:5(4Z,7Z,10Z,13Z,16Z)/16:1(9Z)) (SMP0079906); Cardiolipin Biosynthesis CL(20:4(5Z,8Z,11Z,14Z)/20:4(5Z,8Z,11Z,14Z)/22:5(4Z,7Z,10Z,13Z,16Z)/18:0) (SMP0079907); Cardiolipin Biosynthesis CL(20:4(5Z,8Z,11Z,14Z)/20:4(5Z,8Z,11Z,14Z)/22:5(4Z,7Z,10Z,13Z,16Z)/18:1(11Z)) (SMP0079908); Cardiolipin Biosynthesis CL(20:4(5Z,8Z,11Z,14Z)/20:4(5Z,8Z,11Z,14Z)/22:5(4Z,7Z,10Z,13Z,16Z)/18:1(9Z)) (SMP0079909); Cardiolipin Biosynthesis CL(20:4(5Z,8Z,11Z,14Z)/20:4(5Z,8Z,11Z,14Z)/22:5(4Z,7Z,10Z,13Z,16Z)/18:2(9Z,12Z)) (SMP0079910); Cardiolipin Biosynthesis CL(20:4(5Z,8Z,11Z,14Z)/20:4(5Z,8Z,11Z,14Z)/22:5(4Z,7Z,10Z,13Z,16Z)/20:4(5Z,8Z,11Z,14Z)) (SMP0079911); Cardiolipin Biosynthesis CL(20:4(5Z,8Z,11Z,14Z)/20:4(5Z,8Z,11Z,14Z)/22:5(4Z,7Z,10Z,13Z,16Z)/22:5(4Z,7Z,10Z,13Z,16Z)) (SMP0079912); Cardiolipin Biosynthesis CL(20:4(5Z,8Z,11Z,14Z)/20:4(5Z,8Z,11Z,14Z)/22:5(4Z,7Z,10Z,13Z,16Z)/22:5(7Z,10Z,13Z,16Z,19Z)) (SMP0079913); Cardiolipin Biosynthesis CL(20:4(5Z,8Z,11Z,14Z)/20:4(5Z,8Z,11Z,14Z)/22:5(4Z,7Z,10Z,13Z,16Z)/22:6(4Z,7Z,10Z,13Z,16Z,19Z)) (SMP0079914); Cardiolipin Biosynthesis CL(20:4(5Z,8Z,11Z,14Z)/20:4(5Z,8Z,11Z,14Z)/22:5(7Z,10Z,13Z,16Z,19Z)/16:0) (SMP0079915); Cardiolipin Biosynthesis CL(20:4(5Z,8Z,11Z,14Z)/20:4(5Z,8Z,11Z,14Z)/22:5(7Z,10Z,13Z,16Z,19Z)/16:1(9Z)) (SMP0079916); Cardiolipin Biosynthesis CL(20:4(5Z,8Z,11Z,14Z)/20:4(5Z,8Z,11Z,14Z)/22:5(7Z,10Z,13Z,16Z,19Z)/18:0) (SMP0079917); Cardiolipin Biosynthesis CL(20:4(5Z,8Z,11Z,14Z)/20:4(5Z,8Z,11Z,14Z)/22:5(7Z,10Z,13Z,16Z,19Z)/18:1(11Z)) (SMP0079918); Cardiolipin Biosynthesis CL(20:4(5Z,8Z,11Z,14Z)/20:4(5Z,8Z,11Z,14Z)/22:5(7Z,10Z,13Z,16Z,19Z)/18:1(9Z)) (SMP0079919); Cardiolipin Biosynthesis CL(20:4(5Z,8Z,11Z,14Z)/20:4(5Z,8Z,11Z,14Z)/22:5(7Z,10Z,13Z,16Z,19Z)/18:2(9Z,12Z)) (SMP0079920); Cardiolipin Biosynthesis CL(20:4(5Z,8Z,11Z,14Z)/20:4(5Z,8Z,11Z,14Z)/22:5(7Z,10Z,13Z,16Z,19Z)/20:4(5Z,8Z,11Z,14Z)) (SMP0079921); Cardiolipin Biosynthesis CL(20:4(5Z,8Z,11Z,14Z)/20:4(5Z,8Z,11Z,14Z)/22:5(7Z,10Z,13Z,16Z,19Z)/22:5(4Z,7Z,10Z,13Z,16Z)) (SMP0079922); Cardiolipin Biosynthesis CL(20:4(5Z,8Z,11Z,14Z)/20:4(5Z,8Z,11Z,14Z)/22:5(7Z,10Z,13Z,16Z,19Z)/22:5(7Z,10Z,13Z,16Z,19Z)) (SMP0079923); Cardiolipin Biosynthesis CL(20:4(5Z,8Z,11Z,14Z)/20:4(5Z,8Z,11Z,14Z)/22:5(7Z,10Z,13Z,16Z,19Z)/22:6(4Z,7Z,10Z,13Z,16Z,19Z)) (SMP0079924); Cardiolipin Biosynthesis CL(20:4(5Z,8Z,11Z,14Z)/20:4(5Z,8Z,11Z,14Z)/22:6(4Z,7Z,10Z,13Z,16Z,19Z)/16:0) (SMP0079925); Cardiolipin Biosynthesis CL(20:4(5Z,8Z,11Z,14Z)/20:4(5Z,8Z,11Z,14Z)/22:6(4Z,7Z,10Z,13Z,16Z,19Z)/16:1(9Z)) (SMP0079926); Cardiolipin Biosynthesis CL(20:4(5Z,8Z,11Z,14Z)/20:4(5Z,8Z,11Z,14Z)/22:6(4Z,7Z,10Z,13Z,16Z,19Z)/18:0) (SMP0079927); Cardiolipin Biosynthesis CL(20:4(5Z,8Z,11Z,14Z)/20:4(5Z,8Z,11Z,14Z)/22:6(4Z,7Z,10Z,13Z,16Z,19Z)/18:1(11Z)) (SMP0079928); Cardiolipin Biosynthesis CL(20:4(5Z,8Z,11Z,14Z)/20:4(5Z,8Z,11Z,14Z)/22:6(4Z,7Z,10Z,13Z,16Z,19Z)/18:1(9Z)) (SMP0079929); Cardiolipin Biosynthesis CL(20:4(5Z,8Z,11Z,14Z)/20:4(5Z,8Z,11Z,14Z)/22:6(4Z,7Z,10Z,13Z,16Z,19Z)/18:2(9Z,12Z)) (SMP0079930); Cardiolipin Biosynthesis CL(20:4(5Z,8Z,11Z,14Z)/20:4(5Z,8Z,11Z,14Z)/22:6(4Z,7Z,10Z,13Z,16Z,19Z)/20:4(5Z,8Z,11Z,14Z)) (SMP0079931); Cardiolipin Biosynthesis CL(20:4(5Z,8Z,11Z,14Z)/20:4(5Z,8Z,11Z,14Z)/22:6(4Z,7Z,10Z,13Z,16Z,19Z)/22:5(4Z,7Z,10Z,13Z,16Z)) (SMP0079932); Cardiolipin Biosynthesis CL(20:4(5Z,8Z,11Z,14Z)/20:4(5Z,8Z,11Z,14Z)/22:6(4Z,7Z,10Z,13Z,16Z,19Z)/22:5(7Z,10Z,13Z,16Z,19Z)) (SMP0079933); Cardiolipin Biosynthesis CL(20:4(5Z,8Z,11Z,14Z)/20:4(5Z,8Z,11Z,14Z)/22:6(4Z,7Z,10Z,13Z,16Z,19Z)/22:6(4Z,7Z,10Z,13Z,16Z,19Z)) (SMP0079934); Cardiolipin Biosynthesis CL(20:4(5Z,8Z,11Z,14Z)/20:4(8Z,11Z,14Z,17Z)/18:2(9Z,12Z)/16:0) (SMP0079935); Cardiolipin Biosynthesis CL(20:4(5Z,8Z,11Z,14Z)/22:5(4Z,7Z,10Z,13Z,16Z)/20:4(5Z,8Z,11Z,14Z)/22:5(4Z,7Z,10Z,13Z,16Z)) (SMP0079936); Cardiolipin Biosynthesis CL(20:4(5Z,8Z,11Z,14Z)/22:5(4Z,7Z,10Z,13Z,16Z)/20:4(5Z,8Z,11Z,14Z)/22:5(7Z,10Z,13Z,16Z,19Z)) (SMP0079937); Cardiolipin Biosynthesis CL(20:4(5Z,8Z,11Z,14Z)/22:5(4Z,7Z,10Z,13Z,16Z)/20:4(5Z,8Z,11Z,14Z)/22:6(4Z,7Z,10Z,13Z,16Z,19Z)) (SMP0079938); Cardiolipin Biosynthesis CL(20:4(5Z,8Z,11Z,14Z)/22:5(4Z,7Z,10Z,13Z,16Z)/22:5(4Z,7Z,10Z,13Z,16Z)/16:0) (SMP0079939); Cardiolipin Biosynthesis CL(20:4(5Z,8Z,11Z,14Z)/22:5(4Z,7Z,10Z,13Z,16Z)/22:5(4Z,7Z,10Z,13Z,16Z)/16:1(9Z)) (SMP0079940); Cardiolipin Biosynthesis CL(20:4(5Z,8Z,11Z,14Z)/22:5(4Z,7Z,10Z,13Z,16Z)/22:5(4Z,7Z,10Z,13Z,16Z)/18:0) (SMP0079941); Cardiolipin Biosynthesis CL(20:4(5Z,8Z,11Z,14Z)/22:5(4Z,7Z,10Z,13Z,16Z)/22:5(4Z,7Z,10Z,13Z,16Z)/18:1(11Z)) (SMP0079942); Cardiolipin Biosynthesis CL(20:4(5Z,8Z,11Z,14Z)/22:5(4Z,7Z,10Z,13Z,16Z)/22:5(4Z,7Z,10Z,13Z,16Z)/18:1(9Z)) (SMP0079943); Cardiolipin Biosynthesis CL(20:4(5Z,8Z,11Z,14Z)/22:5(4Z,7Z,10Z,13Z,16Z)/22:5(4Z,7Z,10Z,13Z,16Z)/18:2(9Z,12Z)) (SMP0079944); Cardiolipin Biosynthesis CL(20:4(5Z,8Z,11Z,14Z)/22:5(4Z,7Z,10Z,13Z,16Z)/22:5(4Z,7Z,10Z,13Z,16Z)/20:4(5Z,8Z,11Z,14Z)) (SMP0079945); Cardiolipin Biosynthesis CL(20:4(5Z,8Z,11Z,14Z)/22:5(4Z,7Z,10Z,13Z,16Z)/22:5(4Z,7Z,10Z,13Z,16Z)/22:5(4Z,7Z,10Z,13Z,16Z)) (SMP0079946); Cardiolipin Biosynthesis CL(20:4(5Z,8Z,11Z,14Z)/22:5(4Z,7Z,10Z,13Z,16Z)/22:5(4Z,7Z,10Z,13Z,16Z)/22:5(7Z,10Z,13Z,16Z,19Z)) (SMP0079947); Cardiolipin Biosynthesis CL(20:4(5Z,8Z,11Z,14Z)/22:5(4Z,7Z,10Z,13Z,16Z)/22:5(4Z,7Z,10Z,13Z,16Z)/22:6(4Z,7Z,10Z,13Z,16Z,19Z)) (SMP0079948); Cardiolipin Biosynthesis CL(20:4(5Z,8Z,11Z,14Z)/22:5(4Z,7Z,10Z,13Z,16Z)/22:5(7Z,10Z,13Z,16Z,19Z)/16:0) (SMP0079949); Cardiolipin Biosynthesis CL(20:4(5Z,8Z,11Z,14Z)/22:5(4Z,7Z,10Z,13Z,16Z)/22:5(7Z,10Z,13Z,16Z,19Z)/16:1(9Z)) (SMP0079950); Cardiolipin Biosynthesis CL(20:4(5Z,8Z,11Z,14Z)/22:5(4Z,7Z,10Z,13Z,16Z)/22:5(7Z,10Z,13Z,16Z,19Z)/18:0) (SMP0079951); Cardiolipin Biosynthesis CL(20:4(5Z,8Z,11Z,14Z)/22:5(4Z,7Z,10Z,13Z,16Z)/22:5(7Z,10Z,13Z,16Z,19Z)/18:1(11Z)) (SMP0079952); Cardiolipin Biosynthesis CL(20:4(5Z,8Z,11Z,14Z)/22:5(4Z,7Z,10Z,13Z,16Z)/22:5(7Z,10Z,13Z,16Z,19Z)/18:1(9Z)) (SMP0079953); Cardiolipin Biosynthesis CL(20:4(5Z,8Z,11Z,14Z)/22:5(4Z,7Z,10Z,13Z,16Z)/22:5(7Z,10Z,13Z,16Z,19Z)/18:2(9Z,12Z)) (SMP0079954); Cardiolipin Biosynthesis CL(20:4(5Z,8Z,11Z,14Z)/22:5(4Z,7Z,10Z,13Z,16Z)/22:5(7Z,10Z,13Z,16Z,19Z)/20:4(5Z,8Z,11Z,14Z)) (SMP0079955); Cardiolipin Biosynthesis CL(20:4(5Z,8Z,11Z,14Z)/22:5(4Z,7Z,10Z,13Z,16Z)/22:5(7Z,10Z,13Z,16Z,19Z)/22:5(4Z,7Z,10Z,13Z,16Z)) (SMP0079956); Cardiolipin Biosynthesis CL(20:4(5Z,8Z,11Z,14Z)/22:5(4Z,7Z,10Z,13Z,16Z)/22:5(7Z,10Z,13Z,16Z,19Z)/22:5(7Z,10Z,13Z,16Z,19Z)) (SMP0079957); Cardiolipin Biosynthesis CL(20:4(5Z,8Z,11Z,14Z)/22:5(4Z,7Z,10Z,13Z,16Z)/22:5(7Z,10Z,13Z,16Z,19Z)/22:6(4Z,7Z,10Z,13Z,16Z,19Z)) (SMP0079958); Cardiolipin Biosynthesis CL(20:4(5Z,8Z,11Z,14Z)/22:5(4Z,7Z,10Z,13Z,16Z)/22:6(4Z,7Z,10Z,13Z,16Z,19Z)/20:4(5Z,8Z,11Z,14Z)) (SMP0079959); Cardiolipin Biosynthesis CL(20:4(5Z,8Z,11Z,14Z)/22:5(4Z,7Z,10Z,13Z,16Z)/22:6(4Z,7Z,10Z,13Z,16Z,19Z)/22:5(4Z,7Z,10Z,13Z,16Z)) (SMP0079960); Cardiolipin Biosynthesis CL(20:4(5Z,8Z,11Z,14Z)/22:5(4Z,7Z,10Z,13Z,16Z)/22:6(4Z,7Z,10Z,13Z,16Z,19Z)/22:5(7Z,10Z,13Z,16Z,19Z)) (SMP0079961); Cardiolipin Biosynthesis CL(20:4(5Z,8Z,11Z,14Z)/22:5(4Z,7Z,10Z,13Z,16Z)/22:6(4Z,7Z,10Z,13Z,16Z,19Z)/22:6(4Z,7Z,10Z,13Z,16Z,19Z)) (SMP0079962); Cardiolipin Biosynthesis CL(20:4(5Z,8Z,11Z,14Z)/22:5(7Z,10Z,13Z,16Z,19Z)/20:4(5Z,8Z,11Z,14Z)/22:5(7Z,10Z,13Z,16Z,19Z)) (SMP0079963); Cardiolipin Biosynthesis CL(20:4(5Z,8Z,11Z,14Z)/22:5(7Z,10Z,13Z,16Z,19Z)/20:4(5Z,8Z,11Z,14Z)/22:6(4Z,7Z,10Z,13Z,16Z,19Z)) (SMP0079964); Cardiolipin Biosynthesis CL(20:4(5Z,8Z,11Z,14Z)/22:5(7Z,10Z,13Z,16Z,19Z)/22:5(4Z,7Z,10Z,13Z,16Z)/16:0) (SMP0079965); Cardiolipin Biosynthesis CL(20:4(5Z,8Z,11Z,14Z)/22:5(7Z,10Z,13Z,16Z,19Z)/22:5(4Z,7Z,10Z,13Z,16Z)/16:1(9Z)) (SMP0079966); Cardiolipin Biosynthesis CL(20:4(5Z,8Z,11Z,14Z)/22:5(7Z,10Z,13Z,16Z,19Z)/22:5(4Z,7Z,10Z,13Z,16Z)/18:0) (SMP0079967); Cardiolipin Biosynthesis CL(20:4(5Z,8Z,11Z,14Z)/22:5(7Z,10Z,13Z,16Z,19Z)/22:5(4Z,7Z,10Z,13Z,16Z)/18:1(11Z)) (SMP0079968); Cardiolipin Biosynthesis CL(20:4(5Z,8Z,11Z,14Z)/22:5(7Z,10Z,13Z,16Z,19Z)/22:5(4Z,7Z,10Z,13Z,16Z)/18:1(9Z)) (SMP0079969); Cardiolipin Biosynthesis CL(20:4(5Z,8Z,11Z,14Z)/22:5(7Z,10Z,13Z,16Z,19Z)/22:5(4Z,7Z,10Z,13Z,16Z)/18:2(9Z,12Z)) (SMP0079970); Cardiolipin Biosynthesis CL(20:4(5Z,8Z,11Z,14Z)/22:5(7Z,10Z,13Z,16Z,19Z)/22:5(4Z,7Z,10Z,13Z,16Z)/20:4(5Z,8Z,11Z,14Z)) (SMP0079971); Cardiolipin Biosynthesis CL(20:4(5Z,8Z,11Z,14Z)/22:5(7Z,10Z,13Z,16Z,19Z)/22:5(4Z,7Z,10Z,13Z,16Z)/22:5(4Z,7Z,10Z,13Z,16Z)) (SMP0079972); Cardiolipin Biosynthesis CL(20:4(5Z,8Z,11Z,14Z)/22:5(7Z,10Z,13Z,16Z,19Z)/22:5(4Z,7Z,10Z,13Z,16Z)/22:5(7Z,10Z,13Z,16Z,19Z)) (SMP0079973); Cardiolipin Biosynthesis CL(20:4(5Z,8Z,11Z,14Z)/22:5(7Z,10Z,13Z,16Z,19Z)/22:5(4Z,7Z,10Z,13Z,16Z)/22:6(4Z,7Z,10Z,13Z,16Z,19Z)) (SMP0079974); Cardiolipin Biosynthesis CL(20:4(5Z,8Z,11Z,14Z)/22:5(7Z,10Z,13Z,16Z,19Z)/22:5(7Z,10Z,13Z,16Z,19Z)/16:0) (SMP0079975); Cardiolipin Biosynthesis CL(20:4(5Z,8Z,11Z,14Z)/22:5(7Z,10Z,13Z,16Z,19Z)/22:5(7Z,10Z,13Z,16Z,19Z)/16:1(9Z)) (SMP0079976); Cardiolipin Biosynthesis CL(20:4(5Z,8Z,11Z,14Z)/22:5(7Z,10Z,13Z,16Z,19Z)/22:5(7Z,10Z,13Z,16Z,19Z)/18:0) (SMP0079977); Cardiolipin Biosynthesis CL(20:4(5Z,8Z,11Z,14Z)/22:5(7Z,10Z,13Z,16Z,19Z)/22:5(7Z,10Z,13Z,16Z,19Z)/18:1(11Z)) (SMP0079978); Cardiolipin Biosynthesis CL(20:4(5Z,8Z,11Z,14Z)/22:5(7Z,10Z,13Z,16Z,19Z)/22:5(7Z,10Z,13Z,16Z,19Z)/18:1(9Z)) (SMP0079979); Cardiolipin Biosynthesis CL(20:4(5Z,8Z,11Z,14Z)/22:5(7Z,10Z,13Z,16Z,19Z)/22:5(7Z,10Z,13Z,16Z,19Z)/18:2(9Z,12Z)) (SMP0079980); Cardiolipin Biosynthesis CL(20:4(5Z,8Z,11Z,14Z)/22:5(7Z,10Z,13Z,16Z,19Z)/22:5(7Z,10Z,13Z,16Z,19Z)/20:4(5Z,8Z,11Z,14Z)) (SMP0079981); Cardiolipin Biosynthesis CL(20:4(5Z,8Z,11Z,14Z)/22:5(7Z,10Z,13Z,16Z,19Z)/22:5(7Z,10Z,13Z,16Z,19Z)/22:5(4Z,7Z,10Z,13Z,16Z)) (SMP0079982); Cardiolipin Biosynthesis CL(20:4(5Z,8Z,11Z,14Z)/22:5(7Z,10Z,13Z,16Z,19Z)/22:5(7Z,10Z,13Z,16Z,19Z)/22:5(7Z,10Z,13Z,16Z,19Z)) (SMP0079983); Cardiolipin Biosynthesis CL(20:4(5Z,8Z,11Z,14Z)/22:5(7Z,10Z,13Z,16Z,19Z)/22:5(7Z,10Z,13Z,16Z,19Z)/22:6(4Z,7Z,10Z,13Z,16Z,19Z)) (SMP0079984); Cardiolipin Biosynthesis CL(20:4(5Z,8Z,11Z,14Z)/22:5(7Z,10Z,13Z,16Z,19Z)/22:6(4Z,7Z,10Z,13Z,16Z,19Z)/20:4(5Z,8Z,11Z,14Z)) (SMP0079985); Cardiolipin Biosynthesis CL(20:4(5Z,8Z,11Z,14Z)/22:5(7Z,10Z,13Z,16Z,19Z)/22:6(4Z,7Z,10Z,13Z,16Z,19Z)/22:5(4Z,7Z,10Z,13Z,16Z)) (SMP0079986); Cardiolipin Biosynthesis CL(20:4(5Z,8Z,11Z,14Z)/22:5(7Z,10Z,13Z,16Z,19Z)/22:6(4Z,7Z,10Z,13Z,16Z,19Z)/22:5(7Z,10Z,13Z,16Z,19Z)) (SMP0079987); Cardiolipin Biosynthesis CL(20:4(5Z,8Z,11Z,14Z)/22:5(7Z,10Z,13Z,16Z,19Z)/22:6(4Z,7Z,10Z,13Z,16Z,19Z)/22:6(4Z,7Z,10Z,13Z,16Z,19Z)) (SMP0079988); Cardiolipin Biosynthesis CL(20:4(5Z,8Z,11Z,14Z)/22:6(4Z,7Z,10Z,13Z,16Z,19Z)/20:4(5Z,8Z,11Z,14Z)/22:6(4Z,7Z,10Z,13Z,16Z,19Z)) (SMP0079989); Cardiolipin Biosynthesis CL(20:4(5Z,8Z,11Z,14Z)/22:6(4Z,7Z,10Z,13Z,16Z,19Z)/22:5(4Z,7Z,10Z,13Z,16Z)/20:4(5Z,8Z,11Z,14Z)) (SMP0079990); Cardiolipin Biosynthesis CL(20:4(5Z,8Z,11Z,14Z)/22:6(4Z,7Z,10Z,13Z,16Z,19Z)/22:5(4Z,7Z,10Z,13Z,16Z)/22:5(4Z,7Z,10Z,13Z,16Z)) (SMP0079991); Cardiolipin Biosynthesis CL(20:4(5Z,8Z,11Z,14Z)/22:6(4Z,7Z,10Z,13Z,16Z,19Z)/22:5(4Z,7Z,10Z,13Z,16Z)/22:5(7Z,10Z,13Z,16Z,19Z)) (SMP0079992); Cardiolipin Biosynthesis CL(20:4(5Z,8Z,11Z,14Z)/22:6(4Z,7Z,10Z,13Z,16Z,19Z)/22:5(4Z,7Z,10Z,13Z,16Z)/22:6(4Z,7Z,10Z,13Z,16Z,19Z)) (SMP0079993); Cardiolipin Biosynthesis CL(20:4(5Z,8Z,11Z,14Z)/22:6(4Z,7Z,10Z,13Z,16Z,19Z)/22:5(7Z,10Z,13Z,16Z,19Z)/20:4(5Z,8Z,11Z,14Z)) (SMP0079994); Cardiolipin Biosynthesis CL(20:4(5Z,8Z,11Z,14Z)/22:6(4Z,7Z,10Z,13Z,16Z,19Z)/22:5(7Z,10Z,13Z,16Z,19Z)/22:5(4Z,7Z,10Z,13Z,16Z)) (SMP0079995); Cardiolipin Biosynthesis CL(20:4(5Z,8Z,11Z,14Z)/22:6(4Z,7Z,10Z,13Z,16Z,19Z)/22:5(7Z,10Z,13Z,16Z,19Z)/22:5(7Z,10Z,13Z,16Z,19Z)) (SMP0079996); Cardiolipin Biosynthesis CL(20:4(5Z,8Z,11Z,14Z)/22:6(4Z,7Z,10Z,13Z,16Z,19Z)/22:5(7Z,10Z,13Z,16Z,19Z)/22:6(4Z,7Z,10Z,13Z,16Z,19Z)) (SMP0079997); Cardiolipin Biosynthesis CL(20:4(5Z,8Z,11Z,14Z)/22:6(4Z,7Z,10Z,13Z,16Z,19Z)/22:6(4Z,7Z,10Z,13Z,16Z,19Z)/16:0) (SMP0079998); Cardiolipin Biosynthesis CL(20:4(5Z,8Z,11Z,14Z)/22:6(4Z,7Z,10Z,13Z,16Z,19Z)/22:6(4Z,7Z,10Z,13Z,16Z,19Z)/16:1(9Z)) (SMP0079999); Cardiolipin Biosynthesis CL(20:4(5Z,8Z,11Z,14Z)/22:6(4Z,7Z,10Z,13Z,16Z,19Z)/22:6(4Z,7Z,10Z,13Z,16Z,19Z)/18:0) (SMP0080000); Cardiolipin Biosynthesis CL(20:4(5Z,8Z,11Z,14Z)/22:6(4Z,7Z,10Z,13Z,16Z,19Z)/22:6(4Z,7Z,10Z,13Z,16Z,19Z)/18:1(11Z)) (SMP0080001); Cardiolipin Biosynthesis CL(20:4(5Z,8Z,11Z,14Z)/22:6(4Z,7Z,10Z,13Z,16Z,19Z)/22:6(4Z,7Z,10Z,13Z,16Z,19Z)/18:1(9Z)) (SMP0080002); Cardiolipin Biosynthesis CL(20:4(5Z,8Z,11Z,14Z)/22:6(4Z,7Z,10Z,13Z,16Z,19Z)/22:6(4Z,7Z,10Z,13Z,16Z,19Z)/18:2(9Z,12Z)) (SMP0080003); Cardiolipin Biosynthesis CL(20:4(5Z,8Z,11Z,14Z)/22:6(4Z,7Z,10Z,13Z,16Z,19Z)/22:6(4Z,7Z,10Z,13Z,16Z,19Z)/20:4(5Z,8Z,11Z,14Z)) (SMP0080004); Cardiolipin Biosynthesis CL(20:4(5Z,8Z,11Z,14Z)/22:6(4Z,7Z,10Z,13Z,16Z,19Z)/22:6(4Z,7Z,10Z,13Z,16Z,19Z)/22:5(4Z,7Z,10Z,13Z,16Z)) (SMP0080005); Cardiolipin Biosynthesis CL(20:4(5Z,8Z,11Z,14Z)/22:6(4Z,7Z,10Z,13Z,16Z,19Z)/22:6(4Z,7Z,10Z,13Z,16Z,19Z)/22:5(7Z,10Z,13Z,16Z,19Z)) (SMP0080006); Cardiolipin Biosynthesis CL(20:4(5Z,8Z,11Z,14Z)/22:6(4Z,7Z,10Z,13Z,16Z,19Z)/22:6(4Z,7Z,10Z,13Z,16Z,19Z)/22:6(4Z,7Z,10Z,13Z,16Z,19Z)) (SMP0080007); Cardiolipin Biosynthesis CL(20:4(8Z,11Z,14Z,17Z)/18:2(9Z,12Z)/18:2(9Z,12Z)/18:2(9Z,12Z)) (SMP0080008); Cardiolipin Biosynthesis CL(20:4(8Z,11Z,14Z,17Z)/20:1(11Z)/18:2(9Z,12Z)/18:2(9Z,12Z)) (SMP0080009); Cardiolipin Biosynthesis CL(20:4(8Z,11Z,14Z,17Z)/20:2(11Z,14Z)/18:2(9Z,12Z)/18:2(9Z,12Z)) (SMP0080010); Cardiolipin Biosynthesis CL(20:4(8Z,11Z,14Z,17Z)/20:3(5Z,8Z,11Z)/18:2(9Z,12Z)/16:1(9Z)) (SMP0080011); Cardiolipin Biosynthesis CL(20:4(8Z,11Z,14Z,17Z)/20:3(5Z,8Z,11Z)/18:2(9Z,12Z)/18:2(9Z,12Z)) (SMP0080012); Cardiolipin Biosynthesis CL(20:4(8Z,11Z,14Z,17Z)/20:3(8Z,11Z,14Z)/18:2(9Z,12Z)/16:1(9Z)) (SMP0080013); Cardiolipin Biosynthesis CL(20:4(8Z,11Z,14Z,17Z)/20:3(8Z,11Z,14Z)/18:2(9Z,12Z)/18:2(9Z,12Z)) (SMP0080014); Cardiolipin Biosynthesis CL(20:4(8Z,11Z,14Z,17Z)/20:4(5Z,8Z,11Z,14Z)/18:2(9Z,12Z)/16:0) (SMP0080015); Cardiolipin Biosynthesis CL(20:4(8Z,11Z,14Z,17Z)/20:4(8Z,11Z,14Z,17Z)/18:1(11Z)/18:1(11Z)) (SMP0080016); Cardiolipin Biosynthesis CL(20:4(8Z,11Z,14Z,17Z)/20:4(8Z,11Z,14Z,17Z)/18:1(9Z)/18:1(9Z)) (SMP0080017); Cardiolipin Biosynthesis CL(20:4(8Z,11Z,14Z,17Z)/20:4(8Z,11Z,14Z,17Z)/18:2(9Z,12Z)/16:0) (SMP0080018); Cardiolipin Biosynthesis CL(22:5(4Z,7Z,10Z,13Z,16Z)/16:0/22:5(4Z,7Z,10Z,13Z,16Z)/16:0) (SMP0080019); Cardiolipin Biosynthesis CL(22:5(4Z,7Z,10Z,13Z,16Z)/16:0/22:5(4Z,7Z,10Z,13Z,16Z)/16:1(9Z)) (SMP0080020); Cardiolipin Biosynthesis CL(22:5(4Z,7Z,10Z,13Z,16Z)/16:0/22:5(4Z,7Z,10Z,13Z,16Z)/18:0) (SMP0080021); Cardiolipin Biosynthesis CL(22:5(4Z,7Z,10Z,13Z,16Z)/16:0/22:5(4Z,7Z,10Z,13Z,16Z)/18:1(11Z)) (SMP0080022); Cardiolipin Biosynthesis CL(22:5(4Z,7Z,10Z,13Z,16Z)/16:0/22:5(4Z,7Z,10Z,13Z,16Z)/18:1(9Z)) (SMP0080023); Cardiolipin Biosynthesis CL(22:5(4Z,7Z,10Z,13Z,16Z)/16:0/22:5(4Z,7Z,10Z,13Z,16Z)/18:2(9Z,12Z)) (SMP0080024); Cardiolipin Biosynthesis CL(22:5(4Z,7Z,10Z,13Z,16Z)/16:0/22:5(4Z,7Z,10Z,13Z,16Z)/20:4(5Z,8Z,11Z,14Z)) (SMP0080025); Cardiolipin Biosynthesis CL(22:5(4Z,7Z,10Z,13Z,16Z)/16:0/22:5(4Z,7Z,10Z,13Z,16Z)/22:5(4Z,7Z,10Z,13Z,16Z)) (SMP0080026); Cardiolipin Biosynthesis CL(22:5(4Z,7Z,10Z,13Z,16Z)/16:0/22:5(4Z,7Z,10Z,13Z,16Z)/22:5(7Z,10Z,13Z,16Z,19Z)) (SMP0080027); Cardiolipin Biosynthesis CL(22:5(4Z,7Z,10Z,13Z,16Z)/16:0/22:5(4Z,7Z,10Z,13Z,16Z)/22:6(4Z,7Z,10Z,13Z,16Z,19Z)) (SMP0080028); Cardiolipin Biosynthesis CL(22:5(4Z,7Z,10Z,13Z,16Z)/16:0/22:5(7Z,10Z,13Z,16Z,19Z)/16:0) (SMP0080029); Cardiolipin Biosynthesis CL(22:5(4Z,7Z,10Z,13Z,16Z)/16:0/22:5(7Z,10Z,13Z,16Z,19Z)/16:1(9Z)) (SMP0080030); Cardiolipin Biosynthesis CL(22:5(4Z,7Z,10Z,13Z,16Z)/16:0/22:5(7Z,10Z,13Z,16Z,19Z)/18:0) (SMP0080031); Cardiolipin Biosynthesis CL(22:5(4Z,7Z,10Z,13Z,16Z)/16:0/22:5(7Z,10Z,13Z,16Z,19Z)/18:1(11Z)) (SMP0080032); Cardiolipin Biosynthesis CL(22:5(4Z,7Z,10Z,13Z,16Z)/16:0/22:5(7Z,10Z,13Z,16Z,19Z)/18:1(9Z)) (SMP0080033); Cardiolipin Biosynthesis CL(22:5(4Z,7Z,10Z,13Z,16Z)/16:0/22:5(7Z,10Z,13Z,16Z,19Z)/18:2(9Z,12Z)) (SMP0080034); Cardiolipin Biosynthesis CL(22:5(4Z,7Z,10Z,13Z,16Z)/16:0/22:5(7Z,10Z,13Z,16Z,19Z)/20:4(5Z,8Z,11Z,14Z)) (SMP0080035); Cardiolipin Biosynthesis CL(22:5(4Z,7Z,10Z,13Z,16Z)/16:0/22:5(7Z,10Z,13Z,16Z,19Z)/22:5(4Z,7Z,10Z,13Z,16Z)) (SMP0080036); Cardiolipin Biosynthesis CL(22:5(4Z,7Z,10Z,13Z,16Z)/16:0/22:5(7Z,10Z,13Z,16Z,19Z)/22:5(7Z,10Z,13Z,16Z,19Z)) (SMP0080037); Cardiolipin Biosynthesis CL(22:5(4Z,7Z,10Z,13Z,16Z)/16:0/22:5(7Z,10Z,13Z,16Z,19Z)/22:6(4Z,7Z,10Z,13Z,16Z,19Z)) (SMP0080038); Cardiolipin Biosynthesis CL(22:5(4Z,7Z,10Z,13Z,16Z)/16:0/22:6(4Z,7Z,10Z,13Z,16Z,19Z)/16:0) (SMP0080039); Cardiolipin Biosynthesis CL(22:5(4Z,7Z,10Z,13Z,16Z)/16:0/22:6(4Z,7Z,10Z,13Z,16Z,19Z)/22:5(4Z,7Z,10Z,13Z,16Z)) (SMP0080040); Cardiolipin Biosynthesis CL(22:5(4Z,7Z,10Z,13Z,16Z)/16:0/22:6(4Z,7Z,10Z,13Z,16Z,19Z)/22:5(7Z,10Z,13Z,16Z,19Z)) (SMP0080041); Cardiolipin Biosynthesis CL(22:5(4Z,7Z,10Z,13Z,16Z)/16:0/22:6(4Z,7Z,10Z,13Z,16Z,19Z)/22:6(4Z,7Z,10Z,13Z,16Z,19Z)) (SMP0080042); Cardiolipin Biosynthesis CL(22:5(4Z,7Z,10Z,13Z,16Z)/16:1(9Z)/22:5(4Z,7Z,10Z,13Z,16Z)/16:1(9Z)) (SMP0080043); Cardiolipin Biosynthesis CL(22:5(4Z,7Z,10Z,13Z,16Z)/16:1(9Z)/22:5(4Z,7Z,10Z,13Z,16Z)/18:1(11Z)) (SMP0080044); Cardiolipin Biosynthesis CL(22:5(4Z,7Z,10Z,13Z,16Z)/16:1(9Z)/22:5(4Z,7Z,10Z,13Z,16Z)/18:1(9Z)) (SMP0080045); Cardiolipin Biosynthesis CL(22:5(4Z,7Z,10Z,13Z,16Z)/16:1(9Z)/22:5(4Z,7Z,10Z,13Z,16Z)/18:2(9Z,12Z)) (SMP0080046); Cardiolipin Biosynthesis CL(22:5(4Z,7Z,10Z,13Z,16Z)/16:1(9Z)/22:5(4Z,7Z,10Z,13Z,16Z)/20:4(5Z,8Z,11Z,14Z)) (SMP0080047); Cardiolipin Biosynthesis CL(22:5(4Z,7Z,10Z,13Z,16Z)/16:1(9Z)/22:5(4Z,7Z,10Z,13Z,16Z)/22:5(4Z,7Z,10Z,13Z,16Z)) (SMP0080048); Cardiolipin Biosynthesis CL(22:5(4Z,7Z,10Z,13Z,16Z)/16:1(9Z)/22:5(4Z,7Z,10Z,13Z,16Z)/22:5(7Z,10Z,13Z,16Z,19Z)) (SMP0080049); Cardiolipin Biosynthesis CL(22:5(4Z,7Z,10Z,13Z,16Z)/16:1(9Z)/22:5(4Z,7Z,10Z,13Z,16Z)/22:6(4Z,7Z,10Z,13Z,16Z,19Z)) (SMP0080050); Cardiolipin Biosynthesis CL(22:5(4Z,7Z,10Z,13Z,16Z)/16:1(9Z)/22:5(7Z,10Z,13Z,16Z,19Z)/16:0) (SMP0080051); Cardiolipin Biosynthesis CL(22:5(4Z,7Z,10Z,13Z,16Z)/16:1(9Z)/22:5(7Z,10Z,13Z,16Z,19Z)/16:1(9Z)) (SMP0080052); Cardiolipin Biosynthesis CL(22:5(4Z,7Z,10Z,13Z,16Z)/16:1(9Z)/22:5(7Z,10Z,13Z,16Z,19Z)/18:0) (SMP0080053); Cardiolipin Biosynthesis CL(22:5(4Z,7Z,10Z,13Z,16Z)/16:1(9Z)/22:5(7Z,10Z,13Z,16Z,19Z)/18:1(11Z)) (SMP0080054); Cardiolipin Biosynthesis CL(22:5(4Z,7Z,10Z,13Z,16Z)/16:1(9Z)/22:5(7Z,10Z,13Z,16Z,19Z)/18:1(9Z)) (SMP0080055); Cardiolipin Biosynthesis CL(22:5(4Z,7Z,10Z,13Z,16Z)/16:1(9Z)/22:5(7Z,10Z,13Z,16Z,19Z)/18:2(9Z,12Z)) (SMP0080056); Cardiolipin Biosynthesis CL(22:5(4Z,7Z,10Z,13Z,16Z)/16:1(9Z)/22:5(7Z,10Z,13Z,16Z,19Z)/20:4(5Z,8Z,11Z,14Z)) (SMP0080057); Cardiolipin Biosynthesis CL(22:5(4Z,7Z,10Z,13Z,16Z)/16:1(9Z)/22:5(7Z,10Z,13Z,16Z,19Z)/22:5(4Z,7Z,10Z,13Z,16Z)) (SMP0080058); Cardiolipin Biosynthesis CL(22:5(4Z,7Z,10Z,13Z,16Z)/16:1(9Z)/22:5(7Z,10Z,13Z,16Z,19Z)/22:5(7Z,10Z,13Z,16Z,19Z)) (SMP0080059); Cardiolipin Biosynthesis CL(22:5(4Z,7Z,10Z,13Z,16Z)/16:1(9Z)/22:5(7Z,10Z,13Z,16Z,19Z)/22:6(4Z,7Z,10Z,13Z,16Z,19Z)) (SMP0080060); Cardiolipin Biosynthesis CL(22:5(4Z,7Z,10Z,13Z,16Z)/16:1(9Z)/22:6(4Z,7Z,10Z,13Z,16Z,19Z)/16:1(9Z)) (SMP0080061); Cardiolipin Biosynthesis CL(22:5(4Z,7Z,10Z,13Z,16Z)/16:1(9Z)/22:6(4Z,7Z,10Z,13Z,16Z,19Z)/22:5(4Z,7Z,10Z,13Z,16Z)) (SMP0080062); Cardiolipin Biosynthesis CL(22:5(4Z,7Z,10Z,13Z,16Z)/16:1(9Z)/22:6(4Z,7Z,10Z,13Z,16Z,19Z)/22:5(7Z,10Z,13Z,16Z,19Z)) (SMP0080063); Cardiolipin Biosynthesis CL(22:5(4Z,7Z,10Z,13Z,16Z)/16:1(9Z)/22:6(4Z,7Z,10Z,13Z,16Z,19Z)/22:6(4Z,7Z,10Z,13Z,16Z,19Z)) (SMP0080064); Cardiolipin Biosynthesis CL(22:5(4Z,7Z,10Z,13Z,16Z)/18:0/22:5(4Z,7Z,10Z,13Z,16Z)/16:1(9Z)) (SMP0080065); Cardiolipin Biosynthesis CL(22:5(4Z,7Z,10Z,13Z,16Z)/18:0/22:5(4Z,7Z,10Z,13Z,16Z)/18:0) (SMP0080066); Cardiolipin Biosynthesis CL(22:5(4Z,7Z,10Z,13Z,16Z)/18:0/22:5(4Z,7Z,10Z,13Z,16Z)/18:1(11Z)) (SMP0080067); Cardiolipin Biosynthesis CL(22:5(4Z,7Z,10Z,13Z,16Z)/18:0/22:5(4Z,7Z,10Z,13Z,16Z)/18:1(9Z)) (SMP0080068); Cardiolipin Biosynthesis CL(22:5(4Z,7Z,10Z,13Z,16Z)/18:0/22:5(4Z,7Z,10Z,13Z,16Z)/18:2(9Z,12Z)) (SMP0080069); Cardiolipin Biosynthesis CL(22:5(4Z,7Z,10Z,13Z,16Z)/18:0/22:5(4Z,7Z,10Z,13Z,16Z)/20:4(5Z,8Z,11Z,14Z)) (SMP0080070); Cardiolipin Biosynthesis CL(22:5(4Z,7Z,10Z,13Z,16Z)/18:0/22:5(4Z,7Z,10Z,13Z,16Z)/22:5(4Z,7Z,10Z,13Z,16Z)) (SMP0080071)